Possible Homo sapiens genes, matched automatically to the figure's text: ACADVL, RXRG, ACADL, SLC27A4, CPT2, LPL

Caption: Demonstration of how gene ontology annotations lead to understanding of biological networks. The genes Slc27a, Lpl, Rxrg, Acadl, Cpt2, and Acadvl are differentially expressed in interneurons. All of them except Acadvl contribute to the peroxisome proliferator-activated receptor (PPAR) signaling pathway which is therefore assumed to be changed. Three of these genes, Acadl, Acadvl, and Cpt2 are also involved in fatty acid metabolism. The overlapping genes of the PPAR signaling pathway and fatty acid metabolism are Acadl and Cpt2. The number of direct connections can be used as an indicator how well connected—how important—a process or a pathway is. Using this existing knowledge in combination with experimental data, it is possible to analyze, visualize, and understand a network of changed processes
Paper: New insights in Rett syndrome using pathway analysis for transcriptomics data. Friederike Ehrhart, et al. Wien Med Wochenschr. 2016;166(11):346-352. PMC5005393, F1
Pathway figure: Demonstration of how gene ontology annotations lead to understanding of biological networks
